Escherichia coli str. B substr. BL21(DE3) (BioModels MODEL2408040002): Vitamin B6 metabolism
Organism: Escherichia coli
11 reactions and 12 genes.
The model assigns no subsystems; reactions are grouped by the KEGG pathway of their KEGG reaction, so a group may be only a fragment of its pathway.

1. Pyridoxine kinase, EC 2.7.1.35
   ATP + Pyridoxine => ADP + H+ + Pyridoxine 5'-phosphate  (cytosol)
   Genes: pdxK [ECD_02318]
   Rhea 25108, 25109; KEGG R01909; MetaNetX MNXR103362

2. Pyridoxine 5'-phosphate oxidase, EC 1.4.3.5
   O2 + Pyridoxine 5'-phosphate => Hydrogen peroxide + Pyridoxal 5'-phosphate  (cytosol)
   Genes: pdxH [ECD_01608]
   Rhea 15149, 15150; KEGG R00278; MetaNetX MNXR102438

3. D-alanine transaminase
   D-Alanine + Pyridoxal 5'-phosphate => Pyridoxamine 5'-phosphate + Pyruvate  (cytosol)
   Genes: glyA [ECD_02443] or ltaE [ECD_00875]
   Rhea 28562, 28563; KEGG R01147; MetaNetX MNXR95697

4. Pyridoxamine 5'-phosphate oxidase, EC 1.4.3.5
   H2O + O2 + Pyridoxamine 5'-phosphate => Hydrogen peroxide + Ammonium + Pyridoxal 5'-phosphate  (cytosol)
   Genes: pdxH [ECD_01608]
   Rhea 15817, 15818; KEGG R00277; MetaNetX MNXR103355

5. Pyridoxal 5-phosphate phosphatase, EC 3.1.3.74
   H2O + Pyridoxal 5'-phosphate => Phosphate + Pyridoxal  (cytosol)
   Genes: cof [ECD_00398] or yigL [ECD_03705] or umpH [ECD_00632]
   Rhea 20533, 20534; KEGG R00173; MetaNetX MNXR103368

6. Pyridoxal kinase, EC 2.7.1.35
   ATP + Pyridoxal => ADP + H+ + Pyridoxal 5'-phosphate  (cytosol)
   Genes: pdxK [ECD_02318] or pdxY [ECD_01606]
   Rhea 10224, 10225; KEGG R00174; MetaNetX MNXR103361

7. Hypothetical enyme, EC 3.1.3.74
   H2O + Pyridoxamine 5'-phosphate => Phosphate + Pyridoxamine  (cytosol)
   Rhea 25135, 25136; KEGG R02494; MetaNetX MNXR100763

8. Pyridoxamine kinase, EC 2.7.1.35
   ATP + Pyridoxamine => ADP + H+ + Pyridoxamine 5'-phosphate  (cytosol)
   Genes: pdxK [ECD_02318]
   Rhea 25104, 25105; KEGG R02493; MetaNetX MNXR103357

9. Erythrose 4-phosphate dehydrogenase, EC 1.2.1.72
   D-Erythrose 4-phosphate + H2O + Nicotinamide adenine dinucleotide <=> 4-Phospho-D-erythronate + 2 H+ + Nicotinamide adenine dinucleotide - reduced  (cytosol)
   Genes: epd [ECD_02758] or gapA [ECD_01748]
   Rhea 12056, 12057; KEGG R01825; MetaNetX MNXR97842

10. Erythronate 4-phosphate (4per) dehydrogenase, EC 1.1.1.290
   4-Phospho-D-erythronate + Nicotinamide adenine dinucleotide <=> H+ + Nicotinamide adenine dinucleotide - reduced + 2-Oxo-3-hydroxy-4-phosphobutanoate  (cytosol)
   Genes: pdxB [ECD_02245]
   Rhea 18829, 18830; KEGG R04210; MetaNetX MNXR102495

11. O-Phospho-4-hydroxy-L-threonine:2-oxoglutarate aminotransferase, EC 2.6.1.52
   L-Glutamate + 2-Oxo-3-hydroxy-4-phosphobutanoate <=> 2-Oxoglutarate + O-Phospho-4-hydroxy-L-threonine  (cytosol)
   Genes: serC [ECD_00911]
   Rhea 16573, 16574; KEGG R05085; MetaNetX MNXR102169

Genes: glyA, ltaE, pdxK, pdxH, serC, cof, yigL, umpH, pdxY, epd, gapA, pdxB